Niacin
Homo sapiens, Comparative Toxicogenomics Database, MeSH D009525

Niacin results in increased expression of mRNA:
- ABCA1, NR1H3, PPARG, SCARB1 (PMID 15037193)
- CD36, HCAR3, SLC27A2, SLC27A4 (PMID 24767308)
- ADIPOQ, CEBPA, CEBPD (PMID 19131065)
- PPARA (PMID 18602814)
- PPARGC1A (PMID 23056435)

Niacin results in decreased expression of protein:
- CRP, PLA2G7 (PMID 16950175)
- ICAM1, PECAM1 (PMID 19159436)
- APOB (PMID 11701466)
- ATP5F1B (PMID 18316796)
- CCL2 (PMID 18550065)
- LPA (PMID 12099974)
- RETN (PMID 16979396)

Niacin results in increased expression of protein:
- ADIPOQ, LEP (PMID 16887123)
- F2R, VTN (PMID 20539903)
- APOA1 (PMID 11701466)

Niacin results in decreased expression of mRNA:
- CPT2, FASN, LIPE (PMID 19131065)

Niacin results in decreased activity of protein:
- DGAT2 (PMID 15258194)
- LIPE (PMID 14749208)

Niacin binds to protein:
- HCAR2 (PMID 16099840)
- HCAR3 (PMID 16480258)

Niacin results in increased activity of protein:
- HCAR2 (PMID 15929991)
- PRKAA2 (PMID 14749208)

Niacin deficiency results in increased expression of mRNA:
- SIRT2, SIRT4 (PMID 22860104)

Interactions in context:
- [Chromium co-treated with Niacin] results in decreased expression of ABCA1 mRNA (PMID 18602814)
- Niacin promotes the reaction [ADIPOQ protein binds to ADIPOQ protein] (PMID 17996241, 18249215)
- Niacin inhibits the reaction [AGT protein results in increased abundance of Reactive Oxygen Species] (PMID 18550065)
- Niacin results in decreased expression of and results in decreased phosphorylation of AHSG protein (PMID 19405044)
- [Chromium co-treated with Niacin] results in increased expression of APOA1 mRNA (PMID 18602814)
- [Lovastatin co-treated with Niacin] results in increased expression of APOA1 protein (PMID 17319473)
- [Niacin co-treated with Ezetimibe co-treated with Simvastatin] results in increased expression of APOA1 protein (PMID 20152243)
- [Niacin co-treated with Lovastatin] results in increased expression of APOA1 protein (PMID 12633795)
- Niacin promotes the reaction [Rosuvastatin Calcium results in increased expression of APOA1 protein] (PMID 12767421, 15539964)
- Niacin promotes the reaction [[Simvastatin co-treated with Ezetimibe] results in increased expression of APOA1 protein] (PMID 18420099)
- [Niacin co-treated with Lovastatin] results in decreased expression of APOB protein (PMID 12633795)
- [Niacin co-treated with Simvastatin] results in decreased expression of APOB protein (PMID 18471454)
- Niacin inhibits the reaction [TNF protein results in increased expression of CCL2 protein] (PMID 18550065)
- [Resveratrol co-treated with pterostilbene co-treated with Quercetin co-treated with tocotrienol, delta co-treated with Niacin] results in decreased expression of CRP protein (PMID 24319627)
- [Simvastatin co-treated with Ezetimibe] promotes the reaction [Niacin results in decreased expression of CRP protein] (PMID 18420099)
- [Ubiquinone co-treated with Niacin co-treated with Riboflavin] promotes the reaction [Tamoxifen results in decreased expression of CXCL8 protein] (PMID 17516992)
- [Niacin results in decreased activity of DGAT2 protein] which results in decreased chemical synthesis of Triglycerides (PMID 15258194)
- Glucose inhibits the reaction [[Niacin results in decreased abundance of Fatty Acids, Nonesterified] which results in increased secretion of GCG protein] (PMID 838844)
- [Niacin results in decreased abundance of Fatty Acids, Nonesterified] which results in increased secretion of GCG protein (PMID 838844)
- Glucose inhibits the reaction [[Niacin results in decreased abundance of Fatty Acids, Nonesterified] which results in increased secretion of GH1 protein] (PMID 838844)
- [Niacin results in decreased abundance of Fatty Acids, Nonesterified] which results in increased secretion of GH1 protein (PMID 838844)
- Emodin inhibits the reaction [Niacin results in increased activity of HCAR2 protein] (PMID 30155694)
- HCAR2 protein promotes the reaction [Niacin results in increased expression of and results in increased activity of PPARG protein] (PMID 16386710)
- Niacin binds to and affects the activity of HCAR2 protein (PMID 16018973)
- Niacin binds to and results in increased activity of HCAR2 protein (PMID 16389067, 20380810, 20452209)
- [Niacin binds to and results in increased activity of HCAR2 protein] which results in increased phosphorylation of MAPK1 protein (PMID 16389067)
- [Niacin binds to and results in increased activity of HCAR2 protein] which results in increased phosphorylation of MAPK3 protein (PMID 16389067)
- [Niacin results in increased activity of HCAR2 protein] inhibits the reaction [Colforsin results in increased abundance of Cyclic AMP] (PMID 19223991)
- HCAR3 protein promotes the reaction [Niacin results in increased activity of PPARG protein] (PMID 16386710)
- Niacin binds to and results in increased activity of HCAR3 protein (PMID 16389067)
- [Niacin binds to and results in increased activity of HCAR3 protein] which results in increased phosphorylation of MAPK1 protein (PMID 16389067)
- [Niacin binds to and results in increased activity of HCAR3 protein] which results in increased phosphorylation of MAPK3 protein (PMID 16389067)
- Niacin inhibits the reaction [IFNG protein results in increased expression of ICAM1 protein] (PMID 19159436)
- Niacin inhibits the reaction [IL1B protein results in increased expression of ICAM1 protein] (PMID 19159436)
- Niacin inhibits the reaction [TNF protein results in increased expression of ICAM1 mRNA] (PMID 16916501, 19159436)
- [Ubiquinone co-treated with Niacin co-treated with Riboflavin] promotes the reaction [Tamoxifen results in decreased expression of IL1B protein] (PMID 17516992)
- [Ubiquinone co-treated with Niacin co-treated with Riboflavin] promotes the reaction [Tamoxifen results in decreased expression of IL6 protein] (PMID 17516992)
- [Lovastatin co-treated with Niacin] results in decreased expression of LPA protein (PMID 17319473)
- [Niacin co-treated with Lovastatin] results in decreased expression of LPA protein (PMID 12633795)
- [Niacin co-treated with Simvastatin] results in decreased expression of LPA protein (PMID 18471454)
- Pertussis Toxin inhibits the reaction [Niacin results in increased phosphorylation of MAPK1 protein] (PMID 16389067)
- Pertussis Toxin inhibits the reaction [Niacin results in increased phosphorylation of MAPK3 protein] (PMID 16389067)
- PPARG protein promotes the reaction [Niacin results in increased expression of NR1H3 mRNA] (PMID 15037193)
- [Niacin co-treated with Ubiquinone co-treated with Riboflavin] results in increased expression of PARP1 protein (PMID 18377693)
- Niacin inhibits the reaction [TNF protein results in increased expression of PECAM1 protein] (PMID 19159436)
- 4-benzhydryloxy-1-(3-(1H-tetrazol-5-yl-)-propyl)piperidine inhibits the reaction [Niacin results in increased activity of PPARG protein] (PMID 16386710)
- Aspirin inhibits the reaction [Niacin results in increased activity of PPARG protein] (PMID 16386710)
- Niacin results in increased expression of and results in increased activity of PPARG protein (PMID 15037193, 16386710)
- PTGDS protein promotes the reaction [Niacin results in increased activity of PPARG protein] (PMID 16386710)
- PTGS1 protein promotes the reaction [Niacin results in increased activity of PPARG protein] (PMID 16386710)
- [MK-0524 binds to and results in decreased activity of PTGDR protein] which results in decreased susceptibility to Niacin (PMID 17392721)
- Niacin inhibits the reaction [TNF protein results in increased activity of RELA protein] (PMID 18550065)
- Aspirin inhibits the reaction [Niacin results in increased expression of SCARB1 mRNA] (PMID 15037193)
- Niacin promotes the reaction [SCARB1 protein results in increased export of Cholesterol, HDL] (PMID 21291703)
- Ro 31-8220 inhibits the reaction [Niacin results in increased expression of SCARB1 mRNA] (PMID 15037193)
- Niacin inhibits the reaction [TGFB1 protein results in increased expression of SERPINE1 protein] (PMID 16916501)
- Niacin promotes the reaction [SLC22A7 protein results in increased export of Orotic Acid] (PMID 22981274)
- Niacin inhibits the reaction [Silicon Dioxide results in increased expression of TGFB1 mRNA] (PMID 19337903)
- Niacin inhibits the reaction [Silicon Dioxide results in increased expression of TGFB1 protein] (PMID 19337903)
- Niacin inhibits the reaction [TNF protein results in increased expression of VCAM1 mRNA] (PMID 18550065)
- [Ubiquinone co-treated with Niacin co-treated with Riboflavin] promotes the reaction [Tamoxifen results in decreased expression of TNF protein] (PMID 17516992)

Effects on cell and tissue processes:
- Niacin inhibits the reaction [N-(4-(1-benzoylpiperidin-4-yl)butyl)-3-(pyridin-3-yl)acrylamide results in increased alpha-tubulin acetylation], in HEK293 Cells (PMID 24814981)
- Niacin results in decreased benzoate transport, in Caco-2 Cells (PMID 8140053)
- [Niacin results in decreased benzoate transport] which results in decreased transepithelial transport, in Caco-2 Cells (PMID 8140053)
- Niacin results in increased calcium-mediated signaling, in CHO Cells (PMID 15929991)
- [Resveratrol co-treated with pterostilbene co-treated with Quercetin co-treated with tocotrienol, delta co-treated with Niacin] results in decreased cholesterol biosynthetic process, in Serum (PMID 24319627)
- Niacin inhibits the reaction [GNE-617 results in decreased erythrocyte development], in Megakaryocytes (PMID 25894564)
- Niacin results in increased fatty acid transport, in Caco-2 Cells (PMID 24767308)
- Niacin results in decreased lipid catabolic process, in Plasma (PMID 4685092)
- Niacin results in decreased lipid catabolic process, in Adipose Tissue (PMID 14749208)
- Niacin results in decreased lipid catabolic process, in 3T3-L1 Cells (PMID 16018973)
- Niacin inhibits the reaction [GNE-617 results in increased negative regulation of cell growth], in Megakaryocytes (PMID 25894564)
- Niacin inhibits the reaction [GNE-617 results in increased negative regulation of cell population proliferation], in Megakaryocytes (PMID 25894564)
- [Isoniazid affects nicotinamide metabolic process] which results in increased abundance of Niacin, in Hep G2 Cells (PMID 40015660)
- [sodium arsenite affects nicotinamide metabolic process] which results in increased abundance of Niacin, in Hep G2 Cells (PMID 38734222)
- [Resveratrol co-treated with pterostilbene co-treated with Quercetin co-treated with tocotrienol, delta co-treated with Niacin] results in decreased nitric oxide biosynthetic process, in Serum (PMID 24319627)
- Niacin results in increased positive regulation of cell death, in Skin, Melanocytes, Cell Line, Tumor (PMID 25810885)
- Niacin results in decreased regulation of blood pressure, in Blood Vessels (PMID 21128910)
- Niacin affects regulation of calcium ion transport, in Caco-2 Cells (PMID 24767308)
- [Cantharidin affects regulation of cellular metabolic process] which results in decreased abundance of Niacin, in Hepatocytes, Cell Line (PMID 32726682)
- Niacin results in decreased response to oxidative stress, in Aorta, Endothelial Cells, Cells, Cultured (PMID 18550065)
- Niacin results in decreased transepithelial transport, in Caco-2 Cells (PMID 10751037)
- [Niacin results in decreased transepithelial transport] which results in decreased transport of Atorvastatin, in Caco-2 Cells (PMID 10751037)
- [Resveratrol co-treated with pterostilbene co-treated with Quercetin co-treated with tocotrienol, delta co-treated with Niacin] results in decreased triglyceride biosynthetic process, in Serum (PMID 24319627)
- Niacin results in increased vasodilation, in Blood Vessels (PMID 16600583, 9046982)
- Niacin results in decreased xenobiotic transmembrane transport, in Caco-2 Cells (PMID 10751037)
- [Niacin results in decreased xenobiotic transmembrane transport] which results in decreased uptake of Atorvastatin, in Caco-2 Cells (PMID 10751037)
